UQCRFS1 mutation
KEGG variant 7386v1, Homo sapiens
Type: Loss of function
Gene: UQCRFS1  cytochrome b-c1 complex subunit Rieske, mitochondrial

Variations:
  mutations; OmimVar: 191327

Networks:
  Thermogenesis (nt06529)
  Efferocytosis (nt06535)

Diseases:
  Mitochondrial complex III deficiency (H02086)

References:
  Gusic M et al. Bi-Allelic UQCRFS1 Variants Are Associated with Mitochondrial Complex III Deficiency, Cardiomyopathy, and Alopecia Totalis. Am J Hum Genet 106:102-111 (2020) doi:10.1016/j.ajhg.2019.12.005
